RHEA:14765: Renilla-type luciferase

Enzyme classification: EC 1.13.12.5, Renilla-type luciferase
Equation: coelenterazine h + O2 = excited coelenteramide h monoanion + CO2 + H(+)
Left side:
- coelenterazine h [Renilla luciferin]: CHEBI:16531; formula C26H21N3O2, charge 0; SMILES O=c1c(Cc2ccccc2)nc2c(Cc3ccccc3)[nH]c(-c3ccc(O)cc3)cn1-2
- O2 [dioxygen]: CHEBI:15379; formula O2, charge 0; SMILES O=O
Right side:
- excited coelenteramide h monoanion [oxidized Renilla luciferin(1−)]: CHEBI:138275; formula C25H20N3O2, charge -1; SMILES O=C(Cc1ccccc1)[N-]c1ncc(-c2ccc(O)cc2)nc1Cc1ccccc1
- CO2 [carbon dioxide]: CHEBI:16526; formula CO2, charge 0; SMILES O=C=O
- H(+) [hydron]: CHEBI:15378; formula H, charge 1; SMILES [H+]
Reaction SMILES (left to right): O=C1C(CC2=CC=CC=C2)=N/C2=C(\CC3=CC=CC=C3)N/C(C3=CC=C(O)C=C3)=C\N12.O=O>>O=C(CC1=CC=CC=C1)[N-]C1=C(CC2=CC=CC=C2)N=C(C2=CC=C(O)C=C2)C=N1.O=C=O.[H+]
Status: approved, chemically balanced.
Gene Ontology function: GO:0050248 Renilla-luciferin 2-monooxygenase activity
Cross-references: MetaCyc RENILLA-LUCIFERIN-2-MONOOXYGENASE-RXN; KEGG R03137
Comment: Multi-step reaction: RHEA:54120 and RHEA:54124

Enzymes curated in Swiss-Prot (1 proteins, 1 organisms):
- Renilla reniformis (Sea pansy): Coelenterazine h 2-monooxygenase (P27652; experimental; PMID:1674607)

Literature: PMID:236561, PMID:237531, PMID:17980388, PMID:33174, PMID:1674607, PMID:4149963, PMID:4154104
